MNXR111905: bis(glutathionyl)spermine:NADP+ oxidoreductase

Reaction: Bis(glutathionyl)spermine disulfide (MNXM10826) + H(+) (MNXM1) + NADPH (MNXM738702) = NADP(+) (MNXM5) + Bis(glutathionyl)spermine (MNXM7134)
Mass and charge balanced.
Compounds:
- Bis(glutathionyl)spermine disulfide (MNXM10826; chebi:80570), C30H54N10O10S2, charge 0, SMILES N[C@@H](CCC(=O)N[C@H]1CSSC[C@H](NC(=O)CC[C@H](N)C(=O)O)C(=O)NCC(=O)NCCCNCCCCNCCCNC(=O)CNC1=O)C(=O)O
- H(+) (MNXM1; mnx:PROTON), H, charge 1, SMILES [H+]
- NADPH (MNXM738702; chebi:57783), C21H26N7O17P3, charge -4, SMILES NC(=O)C1=CN([C@@H]2O[C@H](COP(=O)([O-])OP(=O)([O-])OC[C@H]3O[C@@H](N4C=NC5=C4N=CN=C5N)[C@H](OP(=O)([O-])[O-])[C@@H]3O)[C@@H](O)[C@H]2O)C=CC1
- NADP(+) (MNXM5; chebi:58349), C21H25N7O17P3, charge -3, SMILES NC(=O)C1=CC=C[N+]([C@@H]2O[C@H](COP(=O)([O-])OP(=O)([O-])OC[C@H]3O[C@@H](N4C=NC5=C4N=CN=C5N)[C@H](OP(=O)([O-])[O-])[C@@H]3O)[C@@H](O)[C@H]2O)=C1
- Bis(glutathionyl)spermine (MNXM7134; chebi:80569), C30H56N10O10S2, charge 0, SMILES N[C@@H](CCC(=O)N[C@@H](CS)C(=O)NCC(=O)NCCCNCCCCNCCCNC(=O)CNC(=O)[C@H](CS)NC(=O)CC[C@H](N)C(=O)O)C(=O)O
EC numbers: 1.8.1.12 (trypanothione-disulfide reductase)

The same reaction in each source database:
- KEGG R08356 (bis(glutathionyl)spermine:NADP+ oxidoreductase): Bis(glutathionyl)spermine + NADP+ <=> Bis(glutathionyl)spermine disulfide + NADPH + H+
- ModelSEED rxn12046 (bis(glutathionyl)spermine:NADP+ oxidoreductase; R08356): NADP + Bis(glutathionyl)spermine = NADPH + H+ + Bis(glutathionyl)spermine disulfide
